Reaction: UDP-N-acetyl-alpha-D-galactosamine (MNXM1100890) + an alpha-L-Fuc-(1->2)-beta-D-Gal-(1->3)-beta-D-GlcNAc derivative (MNXM163303) = UDP (MNXM1102128) + an A type 1 histo-blood group antigen (MNXM164530)
Not balanced or not checked.
Compounds:
- UDP-N-acetyl-alpha-D-galactosamine (MNXM1100890; chebi:67138), C17H25N3O17P2, charge -2, SMILES CC(=O)N[C@H]1[C@@H](OP(=O)([O-])OP(=O)([O-])OC[C@H]2O[C@@H](N3C=CC(=O)NC3=O)[C@H](O)[C@@H]2O)O[C@H](CO)[C@H](O)[C@@H]1O
- an alpha-L-Fuc-(1->2)-beta-D-Gal-(1->3)-beta-D-GlcNAc derivative (MNXM163303; chebi:133509), C20H34NO15*, charge 0, SMILES [*]O[C@@H]1O[C@H](CO)[C@@H](O)[C@H](O[C@@H]2O[C@H](CO)[C@H](O)[C@H](O)[C@H]2O[C@@H]2O[C@@H](C)[C@@H](O)[C@@H](O)[C@@H]2O)[C@H]1NC(C)=O
- UDP (MNXM1102128; chebi:58223), C9H11N2O12P2, charge -3, SMILES O=C1C=CN([C@@H]2O[C@H](COP(=O)([O-])OP(=O)([O-])[O-])[C@@H](O)[C@H]2O)C(=O)N1
- an A type 1 histo-blood group antigen (MNXM164530; metacycM:Type-1-A-antigen), C28H47N2O20*, charge 0, SMILES [*]O[C@@H]1O[C@H](CO)[C@@H](O)[C@H](O[C@@H]2O[C@H](CO)[C@H](O)[C@H](O[C@H]3O[C@H](CO)[C@H](O)[C@H](O)[C@H]3NC(C)=O)[C@H]2O[C@@H]2O[C@@H](C)[C@@H](O)[C@@H](O)[C@@H]2O)[C@H]1NC(C)=O

The same reaction in each source database:
- MetaCyc: UDP-N-acetyl-alpha-D-galactosamine + an H type 1 histo-blood group antigen => an A type 1 histo-blood group antigen + UDP + H+
- ModelSEED: UDP-GalNAc + Type-1-H-Antigen = UDP + Type-1-A-antigen

Names: glycoprotein-fucosylgalactoside alpha-N-acetylgalactosaminyltransferase
EC numbers: 2.4.1.40 (glycoprotein-fucosylgalactoside alpha-N-acetylgalactosaminyltransferase)
Source identifiers: MetaCyc RXN-18242, ModelSEED rxn46844
MetaNetX MNXR121532
